Ligand: TJP1
Organism: Homo sapiens
Protein name: Tight junction protein 1

Receptors in cell-cell communication lists:
CFTR (Cystic fibrosis transmembrane conductance regulator): listed by Cellinker (via LIANA)
CLDN1 (Claudin-1): listed by Cellinker (via LIANA)
CLDN2 (Claudin-2): listed by Cellinker (via LIANA)
CLDN3 (Claudin-3): listed by Cellinker (via LIANA)
CLDN4 (Claudin-4): listed by Cellinker (via LIANA)
CLDN5 (Claudin-5): listed by Cellinker (via LIANA)
CLDN6 (Claudin-6): listed by Cellinker (via LIANA)
CLDN7 (Claudin-7): listed by Cellinker (via LIANA)
CLDN8 (Claudin-8): listed by Cellinker (via LIANA)
F11R (Junctional adhesion molecule A): listed by Cellinker (via LIANA)
JAM2 (Junctional adhesion molecule B): listed by Cellinker (via LIANA)
JAM3 (Junctional adhesion molecule C): listed by Cellinker (via LIANA)